luxN
Vibrio campbellii, iPTMnet

Note: the organism is that of the substrates

Substrates (phosphorylation sites) (1):
- luxN (quorum-sensing autoinducer 1 sensor kinase/phosphatase LuxN): H471 (UniProt); PMID 10632884
